Pathway figure: Reactive oxygen species-dependent mechanisms regulating NO bioavailability
Paper: Redox regulation of gasotransmission in the vascular system: A focus on angiogenesis. Rajesh K. Mistry, et al. Free Radic Biol Med. 2017 Jul;108:500-516. PMC5698259, F5

Caption: Reactive oxygen species-dependent mechanisms regulating NO bioavailability. A) H2O2 (potentially generated by Nox4) can increase eNOS expression via an unknown mechanism leading to increased NO production. B) & C) Oxidant-dependent activation of Nrf2 leads to increased transcription of eNOS (and therefore NO production) and DDAH. Increased DDAH expression in turn acts to reduce ADMA (a competitive inhibitor of NOS) levels resulting in increased NO production. D) H2O2 (potentially generated by Nox4) potentiates the activation of the PI3K/Akt signalling pathway which results in phosphorylation and activation of eNOS and increased NO production. E) O2- is capable of reacting with NO to form peroxynitrite which reduces the bioavailability of NO. F) Glutathionylation of eNOS under oxidative conditions and G) Oxidation of the eNOS co-factor, BH4, leads to eNOS uncoupling, reduced NO production and O2- production. The likely oxidant is O2- generated by Nox2. GSH: glutathione, GS: glutathionylation, Pi: phosphorylation, BH4: tetrahydrobiopterin, DDAH: dimethylarginine dimethylaminohydrolase, U.O: unidentified oxidant.
